Functional D- and L‑Naphthalenediimide-Peptides: Microwave-Driven Synthesis, Supramolecular Aggregation, and Multiphoton Fluorescence Lifetime Imaging Microscopy in Living Cells
Functional D- and L‑Naphthalenediimide-Peptides:
Microwave-Driven Synthesis,
Supramolecular Aggregation, and Multiphoton Fluorescence Lifetime
Imaging Microscopy in Living Cells. Simone G. Giuffrida, et al. ACS Bio Med Chem Au. 2025 Jul 18;5(6). PMC12715529, F1

Microwave-Assisted Synthesis of the mono- and bis-Peptide and Amino Acid-Tagged NDI-Conjugates. Pathway A: Compounds 1-4, Whereby either L- or D-Peptide Forms were Isolated in Each Case; Pathway B: Compound 6, where the de-symmetrized NDI is conjugated to BODIPY- and the L-[7,13]­BBN Peptide. Detailed Reaction Conditions are given in the Experimental Section and the Supporting Information
